# NKX2-1 (NK2 homeobox 1)

Organism: Homo sapiens
Source: TRRUST v2
Content: regulatory links found by sentence-based text mining and checked by hand

Activated targets (1):
- SFTPB (surfactant protein B): PMID 12161428, 18003659, 8065304, 11274148

Repressed targets (2):
- RET (ret proto-oncogene): PMID 19853745
- STK11 (serine/threonine kinase 11): PMID 23995788

Targets, direction not stated (3):
- LMO3 (LIM domain only 3): PMID 23322301
- SFTPA1 (surfactant protein A1): PMID 12040027
- SP1 (Sp1 transcription factor): PMID 23995788
